Organism: Thiobacillus denitrificans
Source: RegPrecise 3
Regulator type: Transcription factor
Regulation mode: repressor
Size: 6 genes in 2 operons
Method: comparative genomics reconstruction; positions are relative to the first gene's start codon

Regulated operons:
Operon bioB-bioF-bioH-bioC-bioD
  Site: ATGTTCAAT-(15)-ATTTGACAG at -583 (score 7.6)
  bioB (Tbd_0319): Biotin synthase (EC 2.8.1.6)
  bioF (Tbd_0320): 8-amino-7-oxononanoate synthase (EC 2.3.1.47)
  bioH (Tbd_0321): Biotin synthesis protein bioH
  bioC (Tbd_0322): Biotin synthesis protein bioC
  bioD (Tbd_0323): Dethiobiotin synthetase (EC 6.3.3.3)
Operon COG1040
  Site: CTGTCAAAT-(15)-ATTGAACAT at -25 (score 7.6)
  COG1040 (Tbd_0317): Competence protein F homolog, phosphoribosyltransferase domain; protein YhgH required for utilization of DNA as sole source of carbon and energy

Regulon: BirA regulon
Biological process: Biotin biosynthesis
Effector: Biotin
Regulator family: BirA
Regulator locus tag: Tbd_0460
Regulog: BirA - Various betaproteobacteria
